# CaM-KII alpha

Organism: Homo sapiens
Source: Phospho.ELM

Substrates and sites (16):
- ALOX5 (arachidonate 5-lipoxygenase): S272 MVECSLERQLSLEQEVQQGNI; PMID 11844797
- CAMK2A (calcium/calmodulin dependent protein kinase II alpha): T286 TVASCMHRQETVDCLKKFNAR; PMID 16172120
- CLCN3 (Cl-/H+ antiporter 3): S51 KDRERHRRINSKKKESAWEMT; PMID 14754994
- EGFR (epidermal growth factor receptor): S768 EILDEAYVMASVDNPHVCRLL; S1070 IKEDSFLQRYSSDPTGALTED; S1071 KEDSFLQRYSSDPTGALTEDS; S1081 SDPTGALTEDSIDDTFLPVPE; S1166 HWAQKGSHQISLDNPDYQQDF; PMID 10347170
- ERBB2 (erb-b2 receptor tyrosine kinase 2): T1172 PAGATLERPKTLSPGKNGVVK; PMID 8700533
- ETS1 (ETS proto-oncogene 1, transcription factor): S251 TSRGKLGGQDSFESIESYDSC; S257 GGQDSFESIESYDSCDRLTQS; S282 SSFNSLQRVPSYDSFDSEDYP; S285 NSLQRVPSYDSFDSEDYPAAL; PMID 12475968
- HRH1 (histamine receptor H1): T140 QQPLRYLKYRTKTRASATILG; T142 PLRYLKYRTKTRASATILGAW; S396 YIKFTWKRLRSHSRQYVSGLH; S398 KFTWKRLRSHSRQYVSGLHMN; PMID 15107581
- HSF1 (heat shock transcription factor 1): S230 HSMPKYSRQFSLEHVHGSGPY; PMID 11447121
- ITPKA (inositol-trisphosphate 3-kinase A): T311 TEEEHAQRAVTKPRYMQWREG; PMID 9155020
- NOS1 (nitric oxide synthase 1): S852 ERKSYKVRFNSVSSYSDSQKS; PMID 10400690, 10874031, 12630910
- PLA2G4A (phospholipase A2 group IVA): S515 SPLSDFATQDSFDDDELDAAV; PMID 11479288
- PLCB3 (phospholipase C beta 3): S537 LEKPSLEPQKSLGDEGLNRGP; PMID 11325525
- PPP1R14A (protein phosphatase 1 regulatory inhibitor subunit 14A): S130 RQPGLRQPSPSHDGSLSPLQD; PMID 12604330
- RYR2 (ryanodine receptor 2): S2808 MALYNRTRRISQTSQVSVDAA; PMID 14514795
- TH (tyrosine hydroxylase): S19 PQAKGFRRAVSELDAKQAEAI; S71 RSPRFIGRRQSLIEDARKERE; PMID 1680128
- VIM (vimentin): S83 SVPGVRLLQDSVDFSLADAIN; PMID 9794428, 16140754
